Transcriptome comparison reveals a genetic network regulating the lower temperature limit in fish
Transcriptome comparison reveals a genetic network regulating the lower temperature limit in fish. Peng Hu, et al. Sci Rep. 2016;6:28952. PMC4928090, F4

The zebrafish/tilapia divergently expressed genes were highlighted by blue color. The three pathways identified as over-represented in were shadowed.

Text mining of the figure suggests these Homo sapiens genes: IL7R, PPARGC1A, KIF2A, PRKAA1, FOXO1B, SGK1, FOXO3B, CCNB2, PPP1R3A, CBL, CCNG2, CRK, GYS2, PYGB, CCND1, CDKN1A, STAT3, IL10, FASLG, MAPK1
